# probable oxidoreductase (PA0439); also called dypB; yeiA

Organism: Pseudomonas aeruginosa PAO1
Location: Cytoplasmic
General function: UMP biosynthetic process, oxidation-reduction process
Specific function: oxidoreductase activity, acting on the CH-CH group of donors, catalytic activity, iron-sulfur cluster binding, dihydroorotate dehydrogenase activity

## Gene Ontology
Component: cytoplasm
Function: oxidoreductase activity, acting on the CH-CH group of donors; catalytic activity; iron-sulfur cluster binding; dihydroorotate dehydrogenase activity
Process: UMP biosynthetic process; oxidation-reduction process